Relations of Homo sapiens ACSF2 in Comparative Toxicogenomics Database, through Pathway Commons
Pathway Commons computed the links between genes from records about chemicals. Many just mean that two genes share a chemical or a treatment in the cited papers.

ACSF2 has its expression controlled by INS [PMID 28628672]; NOG [PMID 27188386].
ACSF2 is affected by 17beta-estradiol [PMID 31614463]; 3-isobutyl-1-methyl-7H-xanthine [PMID 28628672]; 4,4'-sulfonyldiphenol [PMID 27685785]; 5-aza-2'-deoxycytidine [PMID 23300844]; Bisphenol B [PMID 34186270]; N(alpha)-methyl-L-tryptophan [PMID 31054353]; S-(1,2-dichlorovinyl)-L-cysteine [PMID 35811015]; acrylamide [PMID 32763439]; aflatoxin B1 [PMID 27153756, 33354967]; aristolochic acid A [PMID 33212167]; benzo[a]pyrene [PMID 27901495, 30157460, 32234424]; bisphenol A [PMID 21786754, 25181051, 27685785, 30903817, 31601247, 34186270 and 1 more]; bisphenol F [PMID 34186270]; cisplatin [PMID 23300844]; copper(II) sulfate [PMID 19549813]; cyclosporin A [PMID 20106945, 25562108]; dexamethasone [PMID 25047013, 28628672]; dorsomorphin [PMID 27188386]; doxorubicin [PMID 29803840]; fulvestrant [PMID 31601247]; glycidyl methacrylate [PMID 36641056]; indometacin [PMID 28628672]; isobutanol [PMID 29432896]; ivermectin [PMID 32959892]; methylisothiazolinone [PMID 31629900].
ACSF2 is affected by nickel atom [PMID 24768652, 25583101]; paracetamol [PMID 25704631, 29067470, 29246445, 33387578]; perfluorononanoic acid [PMID 32588087]; perfluorooctane-1-sulfonic acid [PMID 32588087]; perfluorooctanoic acid [PMID 26879310, 37422089]; phenobarbital [PMID 35881160]; quercetin [PMID 21632981]; silicon dioxide [PMID 25895662, 28425640]; sulforaphane [PMID 31838189]; sunitinib [PMID 31533062]; temozolomide [PMID 31758290]; trichostatin A [PMID 24935251]; triclosan [PMID 30510588]; tris(2-butoxyethyl) phosphate [PMID 29024780]; urethane [PMID 28818685]; valproic acid [PMID 23179753, 25979313, 26272509, 27188386, 29154799]; vorinostat [PMID 27188386].